Organism: Homo sapiens
Source: GPCRdb, functional category of intercellular communication
Parent category: receptor

Members (2):
1. CALCR, CALCRL

Category: class b1 secretin peptide calcitonin